The Bdelloplast Pore (Bdelloplast Pore) Family (TC 9.C.11)

Transporter Classification Database family. Class 9: Incompletely Characterized Transport Systems; subclass 9.C: Functionally characterized transporters lacking identified sequences.

Bdellovibrio are miniature predatory bacteria which invade, reseal, and digest other larger Gram-negative bacteria, including pathogens. Nutrients for the replication of Bdellovibrio come entirely from the digestion of the single invaded bacterium called a bdelloplast, which is bound by the original prey outer membrane. Bdellovibrio efficiently digest prey cells, yielding on average 4 to 6 progeny from digestion of a single prey cell of a genome size similar to that of the Bdellovibrio cell. Bdellovibrio septate synchronously after 'snake' formation to produce both odd and even numbers of progeny, even when two separate Bdellovibrio cells have invaded and developed within a single prey bacterium, producing two different amounts of progeny. When replication is complete, Bdellovibrio cells exit the exhausted prey and are seen leaving via discrete pores rather than by breakdown of the entire outer membrane of the prey (Fenton et al. 2010). The molecular nature of the pore is not known.